MC2R (melanocortin 2 receptor (adrenocorticotropic hormone))
Signalling relations curated in SPIKE. Organism: Homo sapiens.

Member of: Rhodopsin-alpha (family)